Secret databaseTop: Overview of the dataset and analytical framework
Dissecting regulated cell death states and transformation mechanisms in the evolutionary trajectory of 30 cancers. Yunpeng Zhang, et al. iScience. 2025 Aug 15;28(8). PMC12670244, F1

Overview of the secret databaseTop: Overview of the dataset and analytical framework. The study included 477,666 cancer cells from 458 samples across 30 cancer types. RCD state analysis comprised state annotation, inference of evolutionary trajectories, analysis of cell state interactions, and network construction. Representative results from each analytical module are also shown.Bottom: Description of the user interface functionalities, enabling browsing, searching, and pancancer exploration of RCD-related features, including hallmarks, pathways, modules, and driver genes. The platform also enables the visualization of RCD state distributions and molecular mechanisms of their transitions in various cancers.Created by Biorender
